Class: enzyme

Ligands:
- I-432 (inhibitor, inhibition; pKi 8.7; human; PMID 27277342)
- MD5 (inhibitor, inhibition; pKi 7.0; human; PMID 39028865)
- N-0385 (inhibitor, inhibition; pKi 8.6; human)
- compound 3 [PMID: 23849879] (inhibitor, inhibition; pIC50 6.2; human; PMID 23849879)
- compound 4d [PMID: 25489658] (inhibitor, inhibition; pIC50 5.8; human; PMID 25489658)
- inhibitor 1 [Colombo et al., 2012] (inhibitor, inhibition; pKi 11.0; human; PMID 24900505)

Target: ST14 transmembrane serine protease matriptase
Family: S1: Chymotrypsin
Genes: human ST14; mouse St14; rat St14